Drug group: Drotaverine
KEGG drug group DG00044

[Members]
  D07088  Drotaverine (INN)
  D07879  Drotaverine hydrochloride

[Comment]
  ATC code: A03AD02
